MNXR153249: UDP-N-acetyl-D-glucosamine:O-glycosyl-glycoprotein (N-acetyl-D-glucosamine to N-acetyl-D-galactosaminyl-R) beta-1,3-N-acetyl-D-glucosaminyltransferase

Reaction: UDP + N-Acetyl-beta-D-glucosaminyl-(1->3)-N-acetyl-D-galactosaminyl-R = UDP-N-acetyl-alpha-D-glucosamine + N-Acetyl-alpha-D-galactosaminyl-polypeptide
Not balanced or not checked.
Compounds:
- UDP (MNXM1102128; chebi:58223), C9H11N2O12P2, charge -3, SMILES O=C1C=CN([C@@H]2O[C@H](COP(=O)([O-])OP(=O)([O-])[O-])[C@@H](O)[C@H]2O)C(=O)N1
- N-Acetyl-beta-D-glucosaminyl-(1->3)-N-acetyl-D-galactosaminyl-R (MNXM730519; keggC:C01306), C16H27N2O11*, charge 0, SMILES [*]O[C@H]1O[C@H](CO)[C@H](O)[C@H](O[C@@H]2O[C@H](CO)[C@@H](O)[C@H](O)[C@H]2NC(C)=O)[C@H]1NC(C)=O
- UDP-N-acetyl-alpha-D-glucosamine (MNXM1104529; chebi:57705), C17H25N3O17P2, charge -2, SMILES CC(=O)N[C@H]1[C@@H](OP(=O)([O-])OP(=O)([O-])OC[C@H]2O[C@@H](N3C=CC(=O)NC3=O)[C@H](O)[C@@H]2O)O[C@H](CO)[C@@H](O)[C@@H]1O
- N-Acetyl-alpha-D-galactosaminyl-polypeptide (MNXM7559; keggC:C04387), C8H14NO6*, charge 0, SMILES [*]O[C@H]1O[C@H](CO)[C@H](O)[C@H](O)[C@H]1NC(C)=O
EC numbers: 2.4.1.147 (acetylgalactosaminyl-O-glycosyl-glycoprotein beta-1,3-N-acetylglucosaminyltransferase)

The same reaction in each source database:
- KEGG R03513 (UDP-N-acetyl-D-glucosamine:O-glycosyl-glycoprotein (N-acetyl-D-glucosamine to N-acetyl-D-galactosaminyl-R) beta-1,3-N-acetyl-D-glucosaminyltransferase): UDP-N-acetyl-alpha-D-glucosamine + N-Acetyl-alpha-D-galactosaminyl-polypeptide <=> UDP + N-Acetyl-beta-D-glucosaminyl-(1->3)-N-acetyl-D-galactosaminyl-R
- ModelSEED rxn39401 (UDP-N-acetyl-D-glucosamine:O-glycosyl-glycoprotein (N-acetyl-D-glucosamine to N-acetyl-D-galactosaminyl-R) beta-1,3-N-acetyl-D-glucosaminyltransferase): UDP-N-acetylglucosamine + N-Acetyl-D-galactosaminyl-polypeptide = UDP + N-Acetyl-beta-D-glucosaminyl-1,3-N-acetyl-D-galactosaminyl-R
